iG2583_1286: Alternate Carbon Metabolism
Organism: Escherichia coli O55:H7 str. CB9615
176 reactions and 150 genes.

1. Arabinose-5-phosphate isomerase (A5PISO), EC 5.3.1.13
   D-Ribulose 5-phosphate <-> D-Arabinose 5-phosphate  (cytosol)
   Genes: kdsD or gutQ
   Rhea 23105, 23107; KEGG R01530; MetaNetX MNXR95132

2. 3-hydroxycinnamate hydroxylase (3HCINNMH), EC 1.14.13.127
   3-hydroxycinnamic acid + H+ + NADH + O2 -> 2,3-dihydroxicinnamic acid + H2O + NAD+  (cytosol)
   Genes: mhpA
   Rhea 27849, 27847; KEGG R06787; MetaNetX MNXR94893

3. 2,3-dihydroxycinnamate 1,2-dioxygenase (DHCINDO), EC 1.13.11.16
   2,3-dihydroxicinnamic acid + O2 -> H+ + 2-hydroxy-6-ketononatrienedioate  (cytosol)
   Genes: mhpB
   KEGG R06788; MetaNetX MNXR97379

4. 2-hydroxy-6-ketononotrienedioate hydrolase (HKNTDH), EC 3.7.1.14
   H2O + 2-hydroxy-6-ketononatrienedioate -> Fumarate + H+ + 2-Oxopent-4-enoate  (cytosol)
   Genes: mhpC
   MetaNetX MNXR138519

5. 2-oxopent-4-enoate hydratase (OP4ENH), EC 4.2.1.80
   H2O + 2-Oxopent-4-enoate -> 4-Hydroxy-2-oxopentanoate  (cytosol)
   Genes: mhpD
   Rhea 22582, 22581; MetaNetX MNXR126136

6. 4-hydroxy-2-oxopentanoate aldolase (HOPNTAL), EC 4.1.3.39, 4.1.2.n4
   4-Hydroxy-2-oxopentanoate -> Acetaldehyde + Pyruvate  (cytosol)
   Genes: mhpE
   KEGG R00750; MetaNetX MNXR100679

7. Aldehyde dehydrogenase (acetaldehyde, NAD) (ALDD2x), EC 1.2.1.3, 1.2.1.5
   Acetaldehyde + H2O + NAD+ -> Acetate + 2 H+ + NADH  (cytosol)
   Genes: puuC
   Rhea 25294, 25297; KEGG R00710; MetaNetX MNXR95749

8. Aldehyde dehydrogenase (acetaldehyde, NADP) (ALDD2y), EC 1.2.1.4, 1.2.1.-, 1.2.1.5
   Acetaldehyde + H2O + NADP+ -> Acetate + 2 H+ + NADPH  (cytosol)
   Genes: aldB
   Rhea 25298, 25300; KEGG R00711; MetaNetX MNXR95750

9. Methylisocitrate lyase (MCITL2), EC 4.1.3.30
   Methylisocitrate <-> Pyruvate + Succinate  (cytosol)
   Genes: prpB
   Rhea 16812, 16811; KEGG R00409; MetaNetX MNXR101415

10. 2-dehydro-3-deoxy-6-phosphogalactonate aldolase (DDPGALA), EC 4.1.2.21, 4.1.2.55
   2-Dehydro-3-deoxy-D-galactonate 6-phosphate <-> Glyceraldehyde 3-phosphate + Pyruvate  (cytosol)
   Rhea 24464, 24466; KEGG R01064; MetaNetX MNXR97220

11. Tagatose-bisphosphate aldolase (TGBPA), EC 4.1.2.40
   D-Tagatose 1,6-biphosphate <-> Dihydroxyacetone phosphate + Glyceraldehyde 3-phosphate  (cytosol)
   Genes: (kbaZ and kbaY) or (gatZ and gatY)
   Rhea 22949, 22950; KEGG R01069; MetaNetX MNXR104798

12. L-fuculose 1-phosphate aldolase (FCLPA), EC 4.1.2.17
   L-Fuculose 1-phosphate <-> Dihydroxyacetone phosphate + L-Lactaldehyde  (cytosol)
   Genes: fucA
   Rhea 12934, 12936; KEGG R02262; MetaNetX MNXR99470

13. Glycerol-3-phosphate dehydrogenase (NADP) (G3PD2), EC 1.1.1.94
   Glycerol 3-phosphate + NADP+ <-> Dihydroxyacetone phosphate + H+ + NADPH  (cytosol)
   Genes: gpsA
   Rhea 11096, 11099; KEGG R00844; MetaNetX MNXR99877

14. Rhamnulose-1-phosphate aldolase (RMPA), EC 4.1.2.19
   L-Rhamnulose 1-phosphate <-> Dihydroxyacetone phosphate + L-Lactaldehyde  (cytosol)
   Genes: rhaD
   Rhea 19689, 19691; KEGG R02263; MetaNetX MNXR104043

15. Lactaldehyde dehydrogenase (LCADi), EC 1.2.1.22
   H2O + L-Lactaldehyde + NAD+ -> 2 H+ + L-Lactate + NADH  (cytosol)
   Genes: aldA
   Rhea 14279, 14277; KEGG R01446; MetaNetX MNXR101018

16. Lacaldehyde reductase (S-propane-1,2-diol forming) (LCARS), EC 1.1.1.77
   H+ + L-Lactaldehyde + NADH <-> (S)-Propane-1,2-diol + NAD+  (cytosol)
   Genes: fucO
   Rhea 15936, 15935; KEGG R02258; MetaNetX MNXR95714

17. Propanoyl-CoA: succinate CoA-transferase (PPCSCT), EC 2.8.3.1
   Propanoyl-CoA + Succinate -> Propionate (n-C3:0) + Succinyl-CoA  (cytosol)
   Genes: scpC
   MetaNetX MNXR103103

18. Acetate-CoA ligase (ADP-forming) (ACCOAL), EC 6.2.1.13
   ATP + CoA + Propionate (n-C3:0) -> ADP + Phosphate + Propanoyl-CoA  (cytosol)
   Genes: acs
   MetaNetX MNXR95221

19. 2-methylcitrate synthase (MCITS), EC 2.3.3.5
   H2O + Oxaloacetate + Propanoyl-CoA -> 2-Methylcitrate + CoA + H+  (cytosol)
   Genes: prpC
   Rhea 23781, 23780; KEGG R00931; MetaNetX MNXR101417

20. 2-methylcitrate dehydratase (MCITD), EC 4.2.1.79
   2-Methylcitrate -> Cis-2-Methylaconitate + H2O  (cytosol)
   Genes: prpD
   Rhea 17725, 17728; KEGG R04424; MetaNetX MNXR101413

21. 2-methylisocitrate dehydratase (MICITDr), EC 4.2.1.99
   Cis-2-Methylaconitate + H2O <-> Methylisocitrate  (cytosol)
   Genes: acnB
   Rhea 17943, 17944; KEGG R04425; MetaNetX MNXR101580

22. Phosphate acetyltransferase (PTA2), EC 2.3.1.8, 2.3.1.222
   Phosphate + Propanoyl-CoA -> CoA + Propanoyl phosphate  (cytosol)
   Genes: pta
   Rhea 28046, 28049; KEGG R00921; MetaNetX MNXR102416

23. Propionate kinase (PPAKr), EC 2.7.2.15
   ADP + Propanoyl phosphate <-> ATP + Propionate (n-C3:0)  (cytosol)
   Genes: tdcD
   MetaNetX MNXR95897

24. Methylmalonyl-CoA mutase (MMM)
   Succinyl-CoA -> (S)-Methylmalonyl-CoA  (cytosol)
   Genes: scpA
   MetaNetX MNXR101660

25. Methylmalonyl-CoA decarboxylase (MMCD), EC 4.1.1.9, 4.1.1.41
   H+ + (S)-Methylmalonyl-CoA -> CO2 + Propanoyl-CoA  (cytosol)
   Genes: scpB
   Rhea 21398, 21397; KEGG R00923; MetaNetX MNXR101656

26. Methylmalonyl-CoA mutase (MMM2), EC 5.4.99.2
   Succinyl-CoA -> (R)-Methylmalonyl-CoA  (cytosol)
   Genes: scpA
   Rhea 22891, 22888; KEGG R00833; MetaNetX MNXR101661

27. 3-(3-hydroxy-phenyl)propionate hydroxylase (3HPPPNH), EC 1.14.13.127
   3-(3-hydroxy-phenyl)propionate + H+ + NADH + O2 -> 3-(2,3-Dihydroxyphenyl)propanoate + H2O + NAD+  (cytosol)
   Genes: mhpA
   Rhea 24786, 24787; KEGG R06786; MetaNetX MNXR94903

28. 2,3-dihydroxypheylpropionate 1,2-dioxygenase (HPPPNDO), EC 1.13.11.16
   3-(2,3-Dihydroxyphenyl)propanoate + O2 -> H+ + 2-Hydroxy-6-oxonona-2,4-diene-1,9-dioate  (cytosol)
   Genes: mhpB
   Rhea 23840, 23843; KEGG R04376; MetaNetX MNXR100695

29. 2-hydroxy-6-ketonona-2,4-dienedioic acid hydrolase (HKNDDH), EC 3.7.1.14
   H2O + 2-Hydroxy-6-oxonona-2,4-diene-1,9-dioate -> H+ + 2-Oxopent-4-enoate + Succinate  (cytosol)
   Genes: mhpC
   MetaNetX MNXR138518

30. Alpha-amylase (AAMYL)
   1,4-alpha-D-glucan -> Maltohexaose  (cytosol)
   Genes: amyA
   MetaNetX MNXR95153

31. Amylomaltase (maltohexaose) (AMALT4), EC 2.4.1.25
   Maltose + Maltohexaose -> D-Glucose + Maltoheptaose  (cytosol)
   Genes: malQ
   MetaNetX MNXR95803

32. D-glucose O-acetyltransferase (GLCATr), EC 2.3.1.79
   Acetyl-CoA + D-Glucose <-> 6-Acetyl-D-glucose + CoA  (cytosol)
   Genes: maa
   MetaNetX MNXR143129

33. Xylose isomerase (XYLI2), EC 5.3.1.5
   D-Glucose <-> D-Fructose  (cytosol)
   Genes: xylA
   Rhea 28546, 28547; KEGG R00307; MetaNetX MNXR105254

34. Hexokinase (D-fructose:ATP) (HEX7), EC 2.7.1.1, 2.7.1.4
   ATP + D-Fructose -> ADP + D-Fructose 6-phosphate + H+  (cytosol)
   Genes: mak
   KEGG R00867; MetaNetX MNXR100614

35. D-fructose 6-phosphate phosphatase (F6PP)
   D-Fructose 6-phosphate + H2O -> D-Fructose + Phosphate  (cytosol)
   Genes: ybiV
   MetaNetX MNXR99077

36. Mannitol-1-phosphate 5-dehydrogenase (M1PD), EC 1.1.1.17
   D-Mannitol 1-phosphate + NAD+ <-> D-Fructose 6-phosphate + H+ + NADH  (cytosol)
   Genes: mtlD
   Rhea 19664, 19663; KEGG R02703; MetaNetX MNXR101311

37. Mannose-6-phosphate isomerase (MAN6PI), EC 5.3.1.8
   D-Mannose 6-phosphate <-> D-Fructose 6-phosphate  (cytosol)
   Genes: manA
   KEGG R01819; MetaNetX MNXR101382

38. Sorbitol-6-phosphate dehydrogenase (SBTPD), EC 1.1.1.140
   NAD+ + D-Sorbitol 6-phosphate <-> D-Fructose 6-phosphate + H+ + NADH  (cytosol)
   Genes: srlD
   Rhea 19840, 19839; KEGG R05607; MetaNetX MNXR104285

39. Maltodextrin glucosidase (maltoheptaose) (MLTG5), EC 3.2.1.20
   H2O + Maltoheptaose -> D-Glucose + Maltohexaose  (cytosol)
   Genes: malZ
   MetaNetX MNXR101623

40. Maltodextrin glucosidase (maltohexaose) (MLTG4), EC 3.2.1.20
   H2O + Maltohexaose -> D-Glucose + Maltopentaose  (cytosol)
   Genes: malZ
   MetaNetX MNXR101622

41. Amylomaltase (maltopentaose) (AMALT3), EC 2.4.1.25
   Maltose + Maltopentaose -> D-Glucose + Maltohexaose  (cytosol)
   Genes: malQ
   MetaNetX MNXR95802

42. Maltodextrin phosphorylase (maltohexaose) (MLTP2), EC 2.4.1.1
   Maltohexaose + Phosphate <-> D-Glucose 1-phosphate + Maltopentaose  (cytosol)
   Genes: malP
   Rhea 29683, 29684; MetaNetX MNXR101633

43. Maltodextrin phosphorylase (maltopentaose) (MLTP1), EC 2.4.1.1
   Maltopentaose + Phosphate <-> D-Glucose 1-phosphate + Maltotetraose  (cytosol)
   Genes: malP
   Rhea 29650, 29647; MetaNetX MNXR101632

44. Maltodextrin phosphorylase (maltoheptaose) (MLTP3), EC 2.4.1.1
   Maltoheptaose + Phosphate <-> D-Glucose 1-phosphate + Maltohexaose  (cytosol)
   Genes: malP
   MetaNetX MNXR101634

45. Phosphoglucomutase (PGMT), EC 5.4.2.2, 5.4.2.8, 5.4.2.5
   D-Glucose 1-phosphate <-> D-Glucose 6-phosphate  (cytosol)
   Genes: yqaB or pgm
   KEGG R08639; MetaNetX MNXR102548

46. Fructoselysine phosphate deglycase (FRULYSDG)
   Fructoselysine Phosphate + H2O <-> D-Glucose 6-phosphate + L-Lysine  (cytosol)
   Genes: frlB
   MetaNetX MNXR99653

47. Alpha,alpha-trehalose-phosphate synthase (UDP-forming) (TRE6PS), EC 2.4.1.15
   D-Glucose 6-phosphate + UDPglucose -> H+ + Alpha,alpha'-Trehalose 6-phosphate + UDP  (cytosol)
   Genes: otsA
   Rhea 18890, 18891; KEGG R00836, R06043; MetaNetX MNXR143415

48. Trehalose-6-phosphate hydrolase (TRE6PH), EC 3.2.1.93, 3.2.1.122
   H2O + Alpha,alpha'-Trehalose 6-phosphate -> D-Glucose 6-phosphate + D-Glucose  (cytosol)
   Genes: treC
   Rhea 23009, 23010; KEGG R06113, R00837; MetaNetX MNXR104925

49. Trehalose-phosphatase (TRE6PP), EC 3.1.3.12
   H2O + Alpha,alpha'-Trehalose 6-phosphate -> Phosphate + Trehalose  (cytosol)
   Genes: otsB
   Rhea 23420, 23423; KEGG R02778, R06228; MetaNetX MNXR104926

50. Alpha,alpha-trehalase (TREH), EC 3.2.1.28
   H2O + Trehalose -> 2 D-Glucose  (cytosol)
   Genes: treF
   Rhea 20868, 20869; KEGG R00010, R06103; MetaNetX MNXR95163

51. UDPglucose--hexose-1-phosphate uridylyltransferase (UGLT), EC 2.7.7.12
   Alpha-D-Galactose 1-phosphate + UDPglucose <-> D-Glucose 1-phosphate + UDPgalactose  (cytosol)
   Genes: galT
   Rhea 13989, 13991; KEGG R00955; MetaNetX MNXR143436

52. UDPglucose 4-epimerase (UDPG4E), EC 5.1.3.2
   UDPglucose <-> UDPgalactose  (cytosol)
   Genes: galE
   Rhea 22170, 22168; KEGG R00291; MetaNetX MNXR143428

53. Amylomaltase (maltotetraose) (AMALT2), EC 2.4.1.25
   Maltose + Maltotetraose -> D-Glucose + Maltopentaose  (cytosol)
   Genes: malQ
   MetaNetX MNXR95801

54. Maltodextrin glucosidase (maltopentaose) (MLTG3), EC 3.2.1.20, 3.2.1.74
   H2O + Maltopentaose -> D-Glucose + Maltotetraose  (cytosol)
   Genes: malZ
   MetaNetX MNXR101621

55. Maltodextrin glucosidase (maltotetraose) (MLTG2)
   H2O + Maltotetraose -> D-Glucose + Maltotriose  (cytosol)
   Genes: malZ
   MetaNetX MNXR101620

56. Amylomaltase (maltotriose) (AMALT1), EC 2.4.1.25
   Maltose + Maltotriose -> D-Glucose + Maltotetraose  (cytosol)
   Genes: malQ
   MetaNetX MNXR95800

57. Maltodextrin glucosidase (maltotriose) (MLTG1), EC 3.2.1.20
   H2O + Maltotriose -> D-Glucose + Maltose  (cytosol)
   Genes: malZ
   MetaNetX MNXR101619

58. Maltose O-acetyltransferase (MALTATr), EC 2.3.1.79
   Acetyl-CoA + Maltose <-> Acetyl-maltose + CoA  (cytosol)
   Genes: maa
   KEGG R01556, R06251; MetaNetX MNXR101351

59. Alpha-amylase (periplasm) (AAMYLpp)
   1,4-alpha-D-glucan -> Maltohexaose  (periplasm)
   Genes: malS
   MetaNetX MNXR95153

60. Arbutin 6-phosphate glucohydrolase (AB6PGH), EC 3.2.1.86
   Arbutin 6-phosphate + H2O -> D-Glucose 6-phosphate + Hydroquinone  (cytosol)
   Genes: bglA
   MetaNetX MNXR95165

61. N-acetylmuramate 6-phosphate hydrolase (ACM6PH), EC 4.2.1.126
   N-acetylmuramate 6-phosphate + H2O -> N-Acetyl-D-glucosamine 6-phosphate + D-Lactate  (cytosol)
   Genes: murQ
   Rhea 26411, 26410; KEGG R08555; MetaNetX MNXR95273

62. N-acetylglucosamine-6-phosphate deacetylase (AGDC), EC 3.5.1.25
   N-Acetyl-D-glucosamine 6-phosphate + H2O -> Acetate + D-Glucosamine 6-phosphate  (cytosol)
   Genes: nagA
   Rhea 22936, 22938; KEGG R02059; MetaNetX MNXR95528

63. Glucosamine-6-phosphate deaminase (G6PDA), EC 3.5.99.6
   D-Glucosamine 6-phosphate + H2O -> D-Fructose 6-phosphate + Ammonium  (cytosol)
   Genes: nagB
   KEGG R00765; MetaNetX MNXR99905

64. N-acetylmannosamine 6-phosphate epimerase (AMANAPEr), EC 5.1.3.9
   N-Acetyl-D-mannosamine 6-phosphate <-> N-Acetyl-D-glucosamine 6-phosphate  (cytosol)
   Genes: nanE
   Rhea 25259, 25257; KEGG R02087; MetaNetX MNXR95804

65. N-Acetylneuraminate lyase (ACNML), EC 4.1.3.3
   N-Acetylneuraminate -> N-Acetyl-D-mannosamine + Pyruvate  (cytosol)
   Genes: nanA
   Rhea 23297, 23298; KEGG R01811; MetaNetX MNXR95296

66. N-acetyl-D-mannosamine kinase (AMANK), EC 2.7.1.60
   N-Acetyl-D-mannosamine + ATP -> N-Acetyl-D-mannosamine 6-phosphate + ADP + H+  (cytosol)
   Genes: nanK
   Rhea 25253, 25256; KEGG R02705; MetaNetX MNXR95805

67. Adenosine hydrolase (ADNUC), EC 3.2.2.8, 3.2.2.7, 3.2.2.1
   Adenosine + H2O -> Adenine + D-Ribose  (cytosol)
   Genes: rihC
   Rhea 18672, 18671; KEGG R01245; MetaNetX MNXR95459

68. Ribokinase (RBK), EC 2.7.1.15
   ATP + D-Ribose -> ADP + H+ + Alpha-D-Ribose 5-phosphate  (cytosol)
   Genes: rbsK
   MetaNetX MNXR103431

69. Phosphopentomutase (PPM), EC 5.4.2.7, 5.4.2.2
   Alpha-D-Ribose 1-phosphate <-> Alpha-D-Ribose 5-phosphate  (cytosol)
   Genes: deoB
   MetaNetX MNXR103115

70. Ribose 5-phosphate phosphatase (R5PP)
   H2O + Alpha-D-Ribose 5-phosphate -> Phosphate + D-Ribose  (cytosol)
   Genes: ybiV
   MetaNetX MNXR103410

71. Alcohol dehydrogenase (glycerol) (ALCD19), EC 1.1.1.72, 1.1.1.21
   D-Glyceraldehyde + H+ + NADH <-> Glycerol + NAD+  (cytosol)
   Genes: frmA
   Rhea 30029, 30027; KEGG R01036; MetaNetX MNXR95709

72. Glycerol dehydrogenase (GLYCDx), EC 1.1.1.6
   Glycerol + NAD+ -> Dihydroxyacetone + H+ + NADH  (cytosol)
   Genes: gldA
   Rhea 13770, 13772; KEGG R01034; MetaNetX MNXR100326

73. Dihydroxyacetone phosphotransferase (DHAPT), EC 2.7.1.121
   Dihydroxyacetone + Phosphoenolpyruvate -> Dihydroxyacetone phosphate + Pyruvate  (cytosol)
   Genes: dhaK and dhaL and dhaM and ptsH and ptsI
   Rhea 18383, 18382; KEGG R01012; MetaNetX MNXR97364

74. Glycerol kinase (GLYK), EC 2.7.1.30
   ATP + Glycerol -> ADP + Glycerol 3-phosphate + H+  (cytosol)
   Genes: glpK
   Rhea 21644, 21645; KEGG R00847; MetaNetX MNXR100348

75. Glycerol-3-phosphatase (G3PT), EC 3.1.3.2, 3.1.3.21
   Glycerol 3-phosphate + H2O -> Glycerol + Phosphate  (cytosol)
   Genes: ybiV
   KEGG R00841; MetaNetX MNXR99894

76. Aldehyde dehydrogenase (propanal, NADP) (ALDD3y)
   H2O + NADP+ + Propanal -> 2 H+ + NADPH + Propionate (n-C3:0)  (cytosol)
   Genes: aldB
   MetaNetX MNXR95754

77. Aldehyde dehydrogenase (butanal, NAD) (ALDD4)
   Butanal + H2O + NAD+ -> Butyrate (n-C4:0) + 2 H+ + NADH  (cytosol)
   MetaNetX MNXR95755

78. Allantoate amidohydrolase (ALLTAMH), EC 3.5.3.9
   Allantoate + 2 H2O + 2 H+ -> CO2 + 2 Ammonium + (-)-Ureidoglycolate  (cytosol)
   Genes: allC
   Rhea 32279, 32281; MetaNetX MNXR95768

79. Ureidoglycolate dehydrogenase (URDGLYCD), EC 1.1.1.154, 1.1.1.350
   NAD+ + (-)-Ureidoglycolate -> H+ + NADH + Oxalureate  (cytosol)
   Genes: allD
   Rhea 15330, 15331; KEGG R02935; MetaNetX MNXR105152

80. Altronate hydrolase (ALTRH), EC 4.2.1.7
   D-Altronate -> 2-Dehydro-3-deoxy-D-gluconate + H2O  (cytosol)
   Genes: uxaA
   Rhea 15959, 15960; KEGG R01540; MetaNetX MNXR138045

81. 2-dehydro-3-deoxygluconokinase (DDGLK), EC 2.7.1.45, 2.7.1.178
   2-Dehydro-3-deoxy-D-gluconate + ATP -> 2-Dehydro-3-deoxy-D-gluconate 6-phosphate + ADP + H+  (cytosol)
   Genes: kdgK
   Rhea 14799, 14797; KEGG R01541; MetaNetX MNXR138209

82. L-arabinose isomerase (ARAI), EC 5.3.1.4, 5.3.1.5
   L-Arabinose <-> L-Ribulose  (cytosol)
   Genes: araA
   MetaNetX MNXR95922

83. L-ribulokinase (L-ribulose) (RBK_L1), EC 2.7.1.16
   ATP + L-Ribulose -> ADP + H+ + L-Ribulose 5-phosphate  (cytosol)
   Genes: araB
   Rhea 22075, 22072; KEGG R02439; MetaNetX MNXR103433

84. L-ribulose-phosphate 4-epimerase (RBP4E), EC 5.1.3.4
   L-Ribulose 5-phosphate <-> D-Xylulose 5-phosphate  (cytosol)
   Genes: ulaF or araD
   Rhea 22370, 22371; KEGG R05850; MetaNetX MNXR103434

85. L-ascorbate 6-phosphate lactonase (ASCBPL), EC 3.1.1.-
   L-ascorbate-6-phosphate + H2O -> 3-keto-L-gulonate-6-phosphate + H+  (cytosol)
   Genes: ulaG
   Rhea 28803, 28804; KEGG R07677; MetaNetX MNXR138067

86. 3-keto-L-gulonate 6-phosphate decarboxylase (KG6PDC), EC 4.1.1.85
   3-keto-L-gulonate-6-phosphate + H+ -> CO2 + L-Xylulose 5-phosphate  (cytosol)
   Genes: ulaD
   Rhea 14353, 14356; KEGG R07125; MetaNetX MNXR100935

87. L-xylulose 5-phosphate 3-epimerase (X5PL3E), EC 5.-.-.-, 5.1.3.22
   L-Xylulose 5-phosphate -> L-Ribulose 5-phosphate  (cytosol)
   Genes: ulaE
   Rhea 18498, 18500; KEGG R03244; MetaNetX MNXR105224

88. Cinnamate dioxygenase (CINNDO), EC 1.14.12.19
   Trans-Cinnamate + H+ + NADH + O2 -> Cis-3-(3-carboxyethenyl)-3,5-cyclohexadiene-1,2-diol + NAD+  (cytosol)
   Genes: hcaE and hcaF and hcaC and hcaD
   Rhea 25060, 25058; KEGG R06783; MetaNetX MNXR96722

89. 2,3-dihydroxycinnamate dehydrogenase (DHCIND), EC 1.3.1.87
   Cis-3-(3-carboxyethenyl)-3,5-cyclohexadiene-1,2-diol + NAD+ -> 2,3-dihydroxicinnamic acid + H+ + NADH  (cytosol)
   Genes: hcaB
   Rhea 25068, 25067; KEGG R06785; MetaNetX MNXR97378

90. Cytidine hydrolase (CYTDH), EC 3.2.2.3, 3.2.2.8
   Cytidine + H2O -> Cytosine + D-Ribose  (cytosol)
   Genes: rihB or rihA or rihC
   Rhea 27958, 27959; KEGG R02137; MetaNetX MNXR97040

91. 2,3-diaminopropionate amonnia lyase (DAPAL), EC 4.3.1.15
   2,3-diaminopropionate + H2O -> 2 Ammonium + Pyruvate  (cytosol)
   Genes: ygeX
   Rhea 22085, 22087; KEGG R00195; MetaNetX MNXR97138

92. Diacetylchitobiose-6-phosphate hydrolase (DC6PH)
   Diacetylchitobiose-6-phosphate + H2O -> N-Acetyl-D-glucosamine 6-phosphate + N-Acetyl-D-glucosamine  (cytosol)
   Genes: chbF
   MetaNetX MNXR96671

93. Dihydropteridine reductase (DHPTDNR), EC 1.5.1.34
   6,7-Dihydropteridine + 3 H+ + NADPH -> NADP+ + 5,6,7,8-tetrahydropteridine  (cytosol)
   Genes: nfsB
   Rhea 17867, 17866; KEGG R07355; MetaNetX MNXR97443 Closed in the default model.

94. Dihydropteridine reductase (NADH) (DHPTDNRN), EC 1.5.1.34
   6,7-Dihydropteridine + 3 H+ + NADH -> NAD+ + 5,6,7,8-tetrahydropteridine  (cytosol)
   Genes: nfsB
   Rhea 17871, 17869; KEGG R07354; MetaNetX MNXR97444 Closed in the default model.

95. 2,5-diketo-D-gluconate reductase (DKGLCNR1)
   2,5-diketo-D-gluconate + H+ + NADPH -> 2-Dehydro-L-gulonate + NADP+  (cytosol)
   Genes: dkgB or dkgA
   MetaNetX MNXR97489

96. 2-Dehydro-L-gulonate reductase to gluconate (NADH) (2DGULRGx)
   2-Dehydro-L-gulonate + H+ + NADH -> D-Gluconate + NAD+  (cytosol)
   Genes: ghrB
   MetaNetX MNXR94785

97. Gluconokinase (GNK), EC 2.7.1.12
   ATP + D-Gluconate -> 6-Phospho-D-gluconate + ADP + H+  (cytosol)
   Genes: gntK
   Rhea 19434, 19436; KEGG R01737; MetaNetX MNXR100390

98. 2-Dehydro-L-gulonate reductase to gluconate (NADPH) (2DGULRGy)
   2-Dehydro-L-gulonate + H+ + NADPH -> D-Gluconate + NADP+  (cytosol)
   Genes: ghrB
   MetaNetX MNXR94786

99. 2-dehydro-L-gulonate reductase (NADH) (2DGULRx)
   2-Dehydro-L-gulonate + H+ + NADH -> L-Idonate + NAD+  (cytosol)
   Genes: ghrB
   MetaNetX MNXR94787

100. 2-dehydro-L-gulonate reductase (NADPH) (2DGULRy)
   2-Dehydro-L-gulonate + H+ + NADPH -> L-Idonate + NADP+  (cytosol)
   Genes: ghrB
   MetaNetX MNXR94788

101. 2,5-diketo-D-gluconate reductase (NADH) (DKGLCNR2x)
   2,5-diketo-D-gluconate + H+ + NADH -> 5-Dehydro-D-gluconate + NAD+  (cytosol)
   Genes: ghrB
   Rhea 30103, 30105; MetaNetX MNXR97490

102. 2,5-diketo-D-gluconate reductase (NADPH) (DKGLCNR2y), EC 1.1.1.215
   2,5-diketo-D-gluconate + H+ + NADPH -> 5-Dehydro-D-gluconate + NADP+  (cytosol)
   Genes: ghrB
   Rhea 27637, 27635; KEGG R08879; MetaNetX MNXR97491

103. D(-)-tartrate dehydratase (DTARTD), EC 4.2.1.81
   D-tartrate -> H2O + Oxaloacetate  (cytosol)
   Genes: fumA
   Rhea 18289, 18291; KEGG R00340; MetaNetX MNXR97802

104. L-fucose isomerase (FCI), EC 5.3.1.3
   L-Fucose <-> L-fuculose  (cytosol)
   Genes: fucI
   MetaNetX MNXR99468

105. L-fuculokinase (FCLK), EC 2.7.1.51
   ATP + L-fuculose -> ADP + L-Fuculose 1-phosphate + H+  (cytosol)
   Genes: fucK
   Rhea 12376, 12378; KEGG R03241; MetaNetX MNXR99469

106. Galactarate dehydratase (GALCTD), EC 4.2.1.42
   D-Galactarate -> 5-Dehydro-4-deoxy-D-glucarate + H2O  (cytosol)
   Genes: garD
   Rhea 16008, 16006; KEGG R05608; MetaNetX MNXR99955

107. 5-dehydro-4-deoxyglucarate aldolase (GLCRAL), EC 4.1.2.20
   5-Dehydro-4-deoxy-D-glucarate -> 2-Hydroxy-3-oxopropanoate + Pyruvate  (cytosol)
   Genes: garL
   Rhea 27727, 27726; KEGG R02754; MetaNetX MNXR100219

108. Hydroxypyruvate isomerase (HPYRI), EC 5.3.1.22
   Hydroxypyruvate <-> 2-Hydroxy-3-oxopropanoate  (cytosol)
   Genes: hyi
   Rhea 11955, 11954; KEGG R01394; MetaNetX MNXR100692

109. Tartronate semialdehyde reductase (TRSARr), EC 1.1.1.60
   2-Hydroxy-3-oxopropanoate + H+ + NADH <-> (R)-Glycerate + NAD+  (cytosol)
   Genes: glxR or garR
   Rhea 18846, 18845; KEGG R01745; MetaNetX MNXR100682

110. Glycerol-2-phosphate phosphatase (G2PP), EC 3.1.3.19
   Glycerol 2-phosphate + H2O -> Glycerol + Phosphate  (cytosol)
   Genes: suhB
   Rhea 13106, 13108; KEGG R01043; MetaNetX MNXR99852

111. Glycerol 2-phosphate phosphatase (periplasmic) (G2PPpp), EC 3.1.3.19
   Glycerol 2-phosphate + H2O -> Glycerol + Phosphate  (periplasm)
   Genes: aphA
   Rhea 13106, 13108; KEGG R01043; MetaNetX MNXR99852

112. L-galactonate oxidoreductase (GALCTLO), EC 1.1.1.
   L-Galactonate + NAD+ -> H+ + NADH + D-Tagaturonate  (cytosol)
   Genes: yjjN
   Rhea 30184, 30186; MetaNetX MNXR99956

113. Glucuronate isomerase (D-galacturonate) (GUI2), EC 5.3.1.12
   D-Galacturonate <-> D-Tagaturonate  (cytosol)
   Genes: uxaC
   KEGG R01983; MetaNetX MNXR100469

114. Tagaturonate reductase (TAGURr), EC 1.1.1.58
   D-Altronate + NAD+ <-> H+ + NADH + D-Tagaturonate  (cytosol)
   Genes: uxaB
   Rhea 17816, 17814; KEGG R02555; MetaNetX MNXR104710

115. Aldose-1-epimerase (GALM2pp), EC 5.1.3.3
   Beta D-Galactose -> D-Galactose  (periplasm)
   Genes: galM
   Rhea 28677, 28675; MetaNetX MNXR99987

116. A-galactosidase (melibiose) (GALS3), EC 3.2.1.22
   H2O + Melibiose -> D-Galactose + D-Glucose  (cytosol)
   Genes: melA
   MetaNetX MNXR138470

117. Galactokinase (GALKr), EC 2.7.1.6
   ATP + D-Galactose <-> ADP + Alpha-D-Galactose 1-phosphate + H+  (cytosol)
   Genes: wcaK or galK
   Rhea 13556, 13554; KEGG R01092; MetaNetX MNXR99985

118. Glucarate dehydratase (GLCRD), EC 4.2.1.40
   D-Glucarate -> 5-Dehydro-4-deoxy-D-glucarate + H2O  (cytosol)
   Genes: gudX or gudD
   Rhea 14574, 14576; KEGG R02752; MetaNetX MNXR100220

119. Galactitol-1-phosphate dehydrogenase (GLTPD), EC 1.1.1.251
   Galactitol 1-phosphate + NAD+ <-> H+ + NADH + D-Tagatose 6-phosphate  (cytosol)
   Genes: gatD
   KEGG R05571; MetaNetX MNXR100275

120. Phosphofructokinase (PFK_2), EC 2.7.1.11, 2.7.1.144, 2.7.1.56
   ATP + D-Tagatose 6-phosphate -> ADP + H+ + D-Tagatose 1,6-biphosphate  (cytosol)
   Genes: pfkA
   Rhea 12420, 12421; KEGG R03236; MetaNetX MNXR102509

121. Glucuronate isomerase (D-glucuronate) (GUI1), EC 5.3.1.12
   D-Glucuronate <-> D-Fructuronate  (cytosol)
   Genes: uxaC
   Rhea 13051, 13050; KEGG R01482; MetaNetX MNXR100468

122. Mannonate oxidoreductase (MANAO), EC 1.1.1.57
   D-Mannonate + NAD+ <-> D-Fructuronate + H+ + NADH  (cytosol)
   Genes: uxuB
   Rhea 15729, 15732; KEGG R02454; MetaNetX MNXR101389

123. Hydroxypyruvate reductase (NADH) (HPYRRx), EC 1.1.1.26, 1.1.1.29, 1.1.1.81
   H+ + Hydroxypyruvate + NADH -> (R)-Glycerate + NAD+  (cytosol)
   Genes: ghrA or ghrB
   Rhea 17906, 17907; KEGG R01388; MetaNetX MNXR100325

124. Hydroxypyruvate reductase (NADPH) (HPYRRy), EC 1.1.1.79, 1.1.1.81
   H+ + Hydroxypyruvate + NADPH -> (R)-Glycerate + NADP+  (cytosol)
   Genes: ghrA or ghrB
   Rhea 18660, 18659; KEGG R01392; MetaNetX MNXR100336

125. Fructose-1-phosphate kinase (FRUK), EC 2.7.1.56
   ATP + D-Fructose 1-phosphate -> ADP + D-Fructose 1,6-bisphosphate + H+  (cytosol)
   Genes: fruK
   Rhea 14216, 14213; MetaNetX MNXR99652

126. B-galactosidase (LACZ), EC 3.2.1.23, 3.2.1.108
   H2O + Lactose -> D-Galactose + D-Glucose  (cytosol)
   Genes: lacZ
   Rhea 10077, 10078; KEGG R06114, R01100; MetaNetX MNXR101000

127. B-galactosidase (LACZpp), EC 3.2.1.23, 3.2.1.108
   H2O + Lactose -> D-Galactose + D-Glucose  (periplasm)
   Genes: bglX
   Rhea 10077, 10078; KEGG R06114, R01100; MetaNetX MNXR101000

128. Fructoselysine 3-epimerase (FRULYSE)
   Psicoselysine <-> Fructoselysine  (cytosol)
   Genes: frlC
   Rhea 28391, 28390; MetaNetX MNXR99654

129. Fructoselysine Kinase (FRULYSK)
   ATP + Fructoselysine -> ADP + Fructoselysine Phosphate + H+  (cytosol)
   Genes: frlD
   MetaNetX MNXR99655

130. Lyxose isomerase (LYXI), EC 5.3.1.-
   L-Lyxose -> L-Xylulose  (cytosol)
   Genes: rhaA
   KEGG R01906; MetaNetX MNXR138561

131. L-xylulokinase (XYLK2), EC 2.7.1.53
   ATP + L-Xylulose -> ADP + H+ + L-Xylulose 5-phosphate  (cytosol)
   Genes: araB
   Rhea 18871, 18872; KEGG R01901; MetaNetX MNXR138925

132. Malate decarboxylating oxidoreductase (decarboxylating) (MALDDH), EC 1.1.1.83
   D-Malate + NAD+ -> CO2 + NADH + Pyruvate  (cytosol)
   Genes: yeaU
   Rhea 18366, 18365; KEGG R00215; MetaNetX MNXR101339

133. D-mannonate hydrolyase (MNNH), EC 4.2.1.8
   D-Mannonate -> 2-Dehydro-3-deoxy-D-gluconate + H2O  (cytosol)
   Genes: uxuA
   Rhea 20098, 20097; KEGG R05606; MetaNetX MNXR138624

134. 2-Oxobutanoate formate lyase (OBTFL), EC 2.3.1.54
   2-Oxobutanoate + CoA -> Formate + Propanoyl-CoA  (cytosol)
   Genes: ((pflA and pflB) and yfiD) or (pflA and pflB) or (pflA and tdcE)
   Rhea 28055, 28056; KEGG R06987; MetaNetX MNXR102135

135. Formyl-CoA Transferase (FORCT), EC 2.8.3.16
   Formyl-CoA(4-) + Oxalate <-> Formate + Oxalyl-CoA  (cytosol)
   Genes: frc
   Rhea 16546, 16545; KEGG R07290; MetaNetX MNXR99616

136. Oxalyl-CoA decarboxylase (OXCDC), EC 4.1.1.8
   H+ + Oxalyl-CoA -> CO2 + Formyl-CoA(4-)  (cytosol)
   Genes: oxc
   Rhea 19335, 19336; KEGG R01908; MetaNetX MNXR102239

137. Phosphoglycolate phosphatase (PGLYCP), EC 3.1.3.18
   2-Phosphoglycolate + H2O -> Glycolate + Phosphate  (cytosol)
   Genes: gph
   Rhea 14369, 14371; KEGG R01334; MetaNetX MNXR102543

138. Glycolate oxidase (GLYCTO2)
   Glycolate + Ubiquinone-8 -> Glyoxylate + Ubiquinol-8  (cytosol)
   Genes: glcD and glcF and glcE
   MetaNetX MNXR100339

139. Glycolate oxidase (GLYCTO3)
   Glycolate + Menaquinone 8 -> Glyoxylate + Menaquinol 8  (cytosol)
   Genes: glcD and glcF and glcE
   MetaNetX MNXR100340

140. Glycolate oxidase (GLYCTO4)
   2-Demethylmenaquinone 8 + Glycolate -> 2-Demethylmenaquinol 8 + Glyoxylate  (cytosol)
   Genes: glcD and glcF and glcE
   MetaNetX MNXR100341

141. Phytase (periplasm) (PHYTSpp)
   6 H2O + Myo-Inositol hexakisphosphate -> Myo-Inositol + 6 Phosphate  (periplasm)
   Genes: appA
   MetaNetX MNXR102659

142. Phosphomannomutase (PMANM), EC 5.4.2.8
   D-Mannose 1-phosphate <-> D-Mannose 6-phosphate  (cytosol)
   Genes: cpsG
   Rhea 11141, 11143; KEGG R01818; MetaNetX MNXR101729

143. Mannose 6-phosphate phosphatase (MN6PP)
   H2O + D-Mannose 6-phosphate -> D-Mannose + Phosphate  (cytosol)
   Genes: ybiV
   Rhea 28556, 28557; MetaNetX MNXR101671

144. Hexokinase (D-mannose:ATP) (HEX4), EC 2.7.1.1, 2.7.1.7
   ATP + D-Mannose -> ADP + H+ + D-Mannose 6-phosphate  (cytosol)
   Rhea 11028, 11030; KEGG R01326; MetaNetX MNXR95795

145. Phosphopentomutase 2 (deoxyribose) (PPM2), EC 5.4.2.7
   2-Deoxy-D-ribose 1-phosphate <-> 2-Deoxy-D-ribose 5-phosphate  (cytosol)
   Genes: deoB
   Rhea 25208, 27660; KEGG R02749; MetaNetX MNXR103116

146. Deoxyribose-phosphate aldolase (DRPA), EC 4.1.2.4
   2-Deoxy-D-ribose 5-phosphate -> Acetaldehyde + Glyceraldehyde 3-phosphate  (cytosol)
   Genes: deoC
   Rhea 12823, 12822; KEGG R01066; MetaNetX MNXR97787

147. Phenylpropanoate Dioxygenase (PPPNDO), EC 1.14.12.19
   H+ + NADH + O2 + Phenylpropanoate -> Cis-3-(3-carboxyethyl)-3,5-cyclohexadiene-1,2-diol + NAD+  (cytosol)
   Genes: hcaE and hcaF and hcaC and hcaD
   Rhea 20359, 20357; MetaNetX MNXR103134

148. 2,3-dihydroxyphenylpropionate dehydrogenase (DHPPD), EC 1.3.1.87
   Cis-3-(3-carboxyethyl)-3,5-cyclohexadiene-1,2-diol + NAD+ -> 3-(2,3-Dihydroxyphenyl)propanoate + H+ + NADH  (cytosol)
   Genes: hcaB
   Rhea 25065, 25062; MetaNetX MNXR97434

149. L(+)-tartrate dehydratase (TARTD), EC 4.2.1.32
   L-tartrate -> H2O + Oxaloacetate  (cytosol)
   Genes: ttdA and ttdB
   Rhea 15413, 15416; KEGG R00339; MetaNetX MNXR104718

150. Taurine dioxygenase (TAUDO), EC 1.14.11.17
   2-Oxoglutarate + O2 + Taurine -> Aminoacetaldehyde + CO2 + H+ + Sulfite + Succinate  (cytosol)
   Genes: tauD
   Rhea 15909, 15910; KEGG R05320; MetaNetX MNXR104730

151. UDP-N-acetyl-D-galactosamine pyrophosphohydrolase (periplasm) (UACGALPpp), EC 3.6.1.45
   H2O + UDP-N-acetyl-D-galactosamine -> N-Acetyl-D-galactosamine 1-phosphate + 2 H+ + UMP  (periplasm)
   Genes: ushA
   MetaNetX MNXR105017

152. N-acetyl-D-galactosamine 1-phosphatase (periplasm) (ACGAL1PPpp), EC 3.1.3.10
   N-Acetyl-D-galactosamine 1-phosphate + H2O -> N-Acetyl-D-galactosamine + Phosphate  (periplasm)
   MetaNetX MNXR95233

153. UDP-N-acetyl-D-glucosamine pyrophosphohydrolase (periplasm) (UACGAMPpp), EC 3.6.1.45
   H2O + UDP-N-acetyl-D-glucosamine -> N-Acetyl-D-glucosamine 1-phosphate + 2 H+ + UMP  (periplasm)
   Genes: ushA
   MetaNetX MNXR105020

154. N-acetyl-D-glucosamine 1-phosphatase (periplasm) (ACGAM1PPpp), EC 3.1.3.10
   N-Acetyl-D-glucosamine 1-phosphate + H2O -> N-Acetyl-D-glucosamine + Phosphate  (periplasm)
   MetaNetX MNXR95245

155. Alpha,alpha-trehalase (periplasm) (TREHpp), EC 3.2.1.28
   H2O + Trehalose -> 2 D-Glucose  (periplasm)
   Genes: treA
   Rhea 20868, 20869; KEGG R00010, R06103; MetaNetX MNXR95163

156. UDPgalactose pyrophosphohydrolase (UDPGALPpp), EC 3.6.1.45
   H2O + UDPgalactose -> Alpha-D-Galactose 1-phosphate + 2 H+ + UMP  (periplasm)
   Genes: ushA
   MetaNetX MNXR105060

157. D-galactose 1-phosphatase (GAL1PPpp), EC 3.1.3.94
   Alpha-D-Galactose 1-phosphate + H2O -> D-Galactose + Phosphate  (periplasm)
   Genes: agp
   Rhea 29316, 29317; KEGG R10622; MetaNetX MNXR99922

158. UDPglucose pyrophosphohydrolase (UDPGPpp), EC 3.6.1.8, 3.6.1.45, 3.6.1.9
   H2O + UDPglucose -> D-Glucose 1-phosphate + 2 H+ + UMP  (periplasm)
   Genes: ushA
   Rhea 29558, 29557; KEGG R00287; MetaNetX MNXR143430

159. UDP-D-glucuronate pyrophosphohydrolase (periplasm) (UGLCURPpp)
   H2O + UDP-D-glucuronate -> D-Glucuronate 1-phosphate + 2 H+ + UMP  (periplasm)
   Genes: ushA
   Rhea 29562, 29559; MetaNetX MNXR105055

160. Glucuronate 1-phosphate phosphatase (periplasm) (GUR1PPpp)
   D-Glucuronate 1-phosphate + H2O -> D-Glucuronate + Phosphate  (periplasm)
   MetaNetX MNXR100480

161. Ribose 1-phosphokinase (R1PK)
   ATP + Alpha-D-Ribose 1-phosphate -> ADP + H+ + D-Ribose 1,5-bisphosphate  (cytosol)
   Rhea 29776, 29775; MetaNetX MNXR103408

162. Ribose-1,5-bisphosphokinase (R15BPK), EC 2.7.4.23
   ATP + D-Ribose 1,5-bisphosphate -> ADP + 5-Phospho-alpha-D-ribose 1-diphosphate  (cytosol)
   Genes: phnN
   Rhea 20110, 20111; KEGG R06836; MetaNetX MNXR103407

163. Uridine hydrolase (URIH), EC 3.2.2.3
   H2O + Uridine -> D-Ribose + Uracil  (cytosol)
   Genes: rihB or rihA or rihC
   Rhea 15580, 15578; KEGG R01080; MetaNetX MNXR105161

164. Ribose 5-phosphate phosphatase (R5PPpp)
   H2O + Alpha-D-Ribose 5-phosphate -> Phosphate + D-Ribose  (periplasm)
   Genes: aphA
   MetaNetX MNXR103410

165. Xylose isomerase (XYLI1), EC 5.3.1.5
   D-Xylose <-> D-Xylulose  (cytosol)
   Genes: xylA
   Rhea 22818, 22816; KEGG R01432; MetaNetX MNXR105253

166. Xylulokinase (XYLK), EC 2.7.1.17
   ATP + D-Xylulose -> ADP + H+ + D-Xylulose 5-phosphate  (cytosol)
   Genes: araB or xylB
   Rhea 10966, 10965; KEGG R01639; MetaNetX MNXR105255

167. Chitobiose-6-phosphate hydrolase (CHITPH)
   Chitobiose-6-phosphate + H2O -> N-Acetyl-D-glucosamine 6-phosphate + N-Acetyl-D-glucosamine  (cytosol)
   Genes: chbF
   MetaNetX MNXR96671 Closed in the default model.

168. L-rhamnose isomerase (RMI), EC 5.3.1.14
   L-Rhamnose <-> L-Rhamnulose  (cytosol)
   Genes: rhaA
   Rhea 23161, 23163; KEGG R02437; MetaNetX MNXR104038

169. Rhamnulokinase (RMK), EC 2.7.1.5
   ATP + L-Rhamnulose -> ADP + H+ + L-Rhamnulose 1-phosphate  (cytosol)
   Genes: rhaB
   Rhea 20119, 20117; KEGG R03014; MetaNetX MNXR104039

170. D Tagatose 1 phosphate kinase (TAG1PK)
   ATP + D-Tagatose-1-phosphate -> ADP + H+ + D-Tagatose 1,6-biphosphate  (cytosol)
   Genes: pfkB
   MetaNetX MNXR104664

171. Sucrose hydrolyzing enzyme (SUCR), EC 3.2.1.26, 3.2.1.10, 2.4.1.9, 2.4.1.10, 3.2.1.48, 3.2.1.20, 2.4.1.4
   H2O + Sucrose -> D-Fructose + D-Glucose  (cytosol)
   Genes: G2583_2896
   KEGG R06087, R00801; MetaNetX MNXR104638

172. L-fucose isomerase (ARABDI), EC 5.3.1.3
   D Arabinose <-> D-Ribulose  (cytosol)
   Genes: fucI
   Rhea 13849, 13852; KEGG R01577; MetaNetX MNXR95909

173. Gamma-glutamyl-gamma aminobutyric acid dehydrogenase (GGGABADr), EC 1.2.1.-
   Gamma-glutamyl-gamma-butyraldehyde + H2O + NADP+ <-> Gamma-glutamyl-gamma aminobutyric acid + 2 H+ + NADPH  (cytosol)
   Genes: puuC
   Rhea 28410, 28412; KEGG R07418; MetaNetX MNXR100113

174. Gamma-glutamyl-gamma-aminobutyric acid hydrolase (GGGABAH), EC 3.5.1.94
   Gamma-glutamyl-gamma aminobutyric acid + H2O -> 4-Aminobutanoate + L-Glutamate  (cytosol)
   Genes: puuD
   Rhea 19740, 19739; KEGG R07419; MetaNetX MNXR100114

175. Gamma glutamyl putrescine synthase (GGPTRCS), EC 6.3.1.11
   ATP + L-Glutamate + Putrescine -> ADP + Gamma-glutamyl-putrescine + H+ + Phosphate  (cytosol)
   Genes: puuA
   MetaNetX MNXR100132

176. Gamma glutamyl putrescine oxidase (GGPTRCO)
   Gamma-glutamyl-putrescine + H2O + O2 -> Gamma-glutamyl-gamma-butyraldehyde + Hydrogen peroxide + Ammonium  (cytosol)
   Genes: puuB
   MetaNetX MNXR100131

Genes: ghrB, kdsD, gutQ, mhpA, amyA, malS, bglA, acs, murQ, nanA, rihC, nagA, frmA, puuC, aldB, allC, uxaA, malQ, nanE, nanK, araA, ulaG, hcaE, hcaF, hcaC, hcaD, rihB, rihA, ygeX, chbF, nfsB, kdgK, dkgB, dkgA, dhaK, dhaL, dhaM, ptsH, ptsI, hcaB, mhpB, deoC, fumA, ybiV, fucI, fucK, fucA, agp, garD, suhB, aphA, yjjN, gpsA, wcaK, galK, galM, melA, nagB, puuD, garL, gudX, gudD, puuB, puuA, maa, gatD, gldA, glcD, glcF, glcE, glpK, gntK, uxaC, mhpC, mhpE, hyi, ghrA, mak, frc, aldA, fucO, ulaD, fruK, lacZ, frlB, bglX, frlC, frlD, uxuB, acnB, rhaA, mtlD, malZ, yeaU, prpD, prpB, malP, scpB, scpA, prpC, manA, uxuA, oxc, pflA, pflB, yfiD, tdcE, mhpD, gph, pfkA, yqaB, pgm, appA, cpsG, deoB, tdcD, scpC, srlD, pta, uxaB, ttdA, ttdB, tauD, kbaZ, kbaY, gatZ, gatY, ushA, treC, otsB, otsA, treF, treA, galE, glxR, garR, galT, phnN, allD, ulaE, rbsK, xylA, araB, xylB, ulaF, araD, rhaB, rhaD, pfkB, G2583_2896